Regulatory network of the 32 DEMs and the 66 DEM-regulated DEGs was drawn by Cytoscape 3
Novel miRNA markers and their mechanism of esophageal squamous cell carcinoma (ESCC) based on TCGA. Ping Yuan, et al. Sci Rep. 2024;14(NA). PMC11549395, F5

The regulatory network of the 32 DEMs and the 66 DEM-regulated DEGs was drawn by Cytoscape 3.7.2, where red squares represent DEMs which previously reported related to ESCC in literature; red triangles represent DEMs which were novel reported related to ESCC in our study, and yellow circles represent DEM-regulated DEGs in the cell cycle pathway. Light blue represents DEM-regulated DEGs in proteoglycans in the cancer pathway, and dark blue represents DEM-regulated DEGs in Transcriptional misregulation in the cancer pathway. Orange represents common DEM-regulated DEGs in the protein digestion and absorption pathway, purple represents DEM-regulated DEGs in the p53 signaling pathway, and green represents DEM-regulated DEGs in the Oocyte meiosis pathway

Candidate Homo sapiens genes, from OCR of the figure and alias matching: COL1A2, AURKA, AR, CDK1, CDC20, CDC45, MCM4, ESPL1, KNL1, TTK, WNT3, TRIP13, ORC1, HOXD10, FLNC, TWIST1, WNT2, GPC1, HAMP, FZD4
